KRTAP10-7
Organism: Homo sapiens
Identifier: P60409
Protein name: Keratin-associated protein 10-7

Regulation collected from pathway and interaction resources:
1. Binding partners, no direction known: AP1M1 [HuRI, IntAct; PMID 25416956, 32296183]; BUD31 [HuRI, IntAct; PMID 25416956, 32296183]; CHRD [HuRI, IntAct; PMID 25416956, 32296183]; CHRNG [HINT, IntAct; PMID 25910212, 25416956, 29892012]; CLK4 [HuRI, IntAct; PMID 25416956, 32296183]; CRCT1 [HuRI, IntAct; PMID 25416956, 32296183]; CREB5 [HINT, IntAct; PMID 36949045, 25416956]; DHX57 [HuRI, IntAct; PMID 25416956, 32296183]; FARS2 [HuRI, IntAct; PMID 25416956, 32296183]; GABARAPL2 [HuRI, IntAct; PMID 25416956, 32296183]; GEM [HuRI, IntAct; PMID 25416956, 32296183]; GSTP1 [HuRI, IntAct; PMID 25416956, 32296183]; IGSF8 [HuRI, IntAct; PMID 25416956, 32296183]; KLHL38 [HuRI, IntAct; PMID 25416956, 32296183]; KRTAP10-8 [HuRI, IntAct; PMID 25416956, 32296183]; KRTAP10-9 [HuRI, IntAct; PMID 25416956, 32296183]; KRTAP12-1 [HuRI, IntAct; PMID 25416956, 32296183]; KRTAP5-6 [HuRI, IntAct; PMID 25416956, 32296183]; KRTAP9-2 [HuRI, IntAct; PMID 25416956, 32296183]; LCE1B [HuRI, IntAct; PMID 25416956, 29892012, 32296183]; LCE3E [HuRI, IntAct; PMID 25416956, 32296183]; LCE4A [HuRI, IntAct; PMID 25416956, 32296183]; MAPKBP1 [HuRI, IntAct; PMID 25416956, 32296183]; MRGBP [HuRI, IntAct; PMID 25416956, 32296183]; NAXD [HuRI, IntAct; PMID 25416956, 32296183]; NPDC1 [HuRI, IntAct; PMID 25416956, 32296183]; NUFIP2 [HuRI, IntAct; PMID 25416956, 32296183]; PIN1 [HuRI, IntAct; PMID 25416956, 32296183]; PRKAB2 [HuRI, IntAct; PMID 25416956, 32296183]; PTPMT1 [HuRI, IntAct; PMID 25416956, 32296183]
2. Binding partners, no direction known: SMCP [HuRI, IntAct; PMID 25416956, 32296183]; SPRY1 [HuRI, IntAct; PMID 25416956, 32296183]; SUV39H1 [HuRI, IntAct; PMID 25416956, 32296183]; TOR1A [HINT, IntAct; PMID 25910212, 25416956]; TREX1 [HINT, IntAct; PMID 25910212, 25416956]; WT1 [HINT, HuRI; PMID 27229929]; ZBTB9 [HuRI, IntAct; PMID 25416956, 32296183]; ZNF101 [HuRI, IntAct; PMID 25416956, 32296183]; ZNF417 [HuRI, IntAct; PMID 25416956, 32296183]; ZNF490 [HuRI, IntAct; PMID 25416956, 32296183]; ZNF564 [HuRI, IntAct; PMID 25416956, 32296183]; ZNF581 [HuRI, IntAct; PMID 25416956, 32296183]; ZNF587 [HuRI, IntAct; PMID 25416956, 32296183]

Intercellular roles and location: intracellular